One subsystem of OptFlux repository model iVS941, a genome-scale metabolic model of Methanosarcina acetivorans C2A: 1 reaction and 2 genes.
The model file names no subsystems; reactions are grouped by the subsystem or pathway that their identifiers have in BiGG, VMH, KEGG or MetaCyc, so a group may be only a fragment of its pathway.

1. pyruvate carboxylase, EC 6.4.1.1
   ATP + Bicarbonate + Pyruvate → ADP + H + Oxaloacetate + Phosphate  (cytosol)
   Genes: MA_RS03545 and oadA

Subsystem: TCA cycle